Regulog: CadR-PbrR - Oceanospirillales/Alteromonadales
Species: Oceanospirillales/Alteromonadales
Database: RegPrecise 3
Biological process: Lead resistance; Cadmium resistance
Effector: Lead ion, (Pb2+); Cadmium, ion (Cd2+)
Regulator family: MerR
Regulator type: Transcription factor
Regulation mode: activator
Genomes: Marinobacter aqueolei (13 genes); Saccharophagus degradans 2-40 (6 genes); Oceanospirillum sp. MED92 (1 genes); Marinobacter sp. ELB17 (1 genes); Hahella chejuensis KCTC 2396 (1 genes); Alcanivorax borkumensis SK2 (2 genes); Cellvibrio japonicus Ueda107 (5 genes)
Most common sites: ACCCTGTAGTGGCTACAGGGT, ACCTTATAGTAGCTTTATAGT, ACCCTGTAGCAACTACAGGGT, ACCTTATAGTGACTATATAGT, ACTCTATAGTTACTATAGAGT, ACCCTATAGCTACTACAGGGT

Regulated gene orthologs, most conserved first:
- czcD (Co/Zn/Cd efflux protein): 6 of 7 genomes (Maqu_3109, Sde_1960, MED92_00235, MELB17_04522, HCH_03680, CJA_1839)
- czcD2 (Co/Zn/Cd efflux protein): 2 of 7 genomes (Maqu_3273, ABO_1368)
- lspA (Lipoprotein signal peptidase (EC 3.4.23.36)): 2 of 7 genomes (Maqu_3274, ABO_1369)
- czcC (Heavy metal efflux RND outer membrane protein): 2 of 7 genomes (Sde_1958, CJA_1841)
- czcB (Heavy metal efflux RND transporter, membrane fusion protein): 2 of 7 genomes (Sde_1956, CJA_1842)
- czcA (Heavy metal efflux RND transmembrane protein): 2 of 7 genomes (Sde_1955, CJA_1843)
- PF00665 (ISPsy14, transposase): 1 of 7 genomes (Maqu_0892)
- PF01695 (Transposase subunit): 1 of 7 genomes (Maqu_0891)
